A compound

[Properties]
- Formula: C5H10O5
- Exact mass: 150.0528
- Mol weight: 150.13

[Reactions]
- D-Ribose <=> this compound (R01081, EC 5.3.1.20)
- ATP + this compound <=> ADP + D-Ribulose 5-phosphate (R01526, EC 2.7.1.16, 2.7.1.47)
- D-Arabinose <=> this compound (R01577, EC 5.3.1.3)
- Ribitol + 2 Ferricytochrome c <=> this compound + 2 Ferrocytochrome c + 2 H+ (R01892, EC 1.1.2.2)
- Ribitol + NAD+ <=> this compound + NADH + H+ (R01895, EC 1.1.1.56)
- D-Arabitol + NAD+ <=> this compound + NADH + H+ (R07134, EC 1.1.1.250)
- D-Arabitol + NADP+ <=> this compound + NADPH + H+ (R07144, EC 1.1.1.287)
- ATP + this compound <=> ADP + D-Ribulose 1-phosphate (R12695, EC 2.7.1.51)

[Pathways]
- Pentose and glucuronate interconversions (map00040)
- Metabolic pathways (map01100)

[Classification]
- Compounds with biological roles > Carbohydrates > Monosaccharides > Ketoses

Name of this compound: D-Ribulose
KEGG compound C00309
Also called: D-erythro-2-Pentulose; D-Arabinoketose; D-Arabinulose; D-Riboketose

[Comment]
- alpha-D-Ribulose

[Cross-references]
- CAS: 488-84-6
- PubChem: 3603
- KNApSAcK: C00001131
- NIKKAJI: J6.034H
